Equation: UDP-N-acetyl-alpha-D-muramoyl-L-alanyl-gamma-D-glutamyl-meso-2,6-diaminopimeloyl-D-alanyl-D-alanine + H2O = UDP-N-acetyl-alpha-D-muramoyl-L-alanyl-gamma-D-glutamyl-meso-2,6-diaminoheptanedioyl-D-alanine + D-alanine
Left side:
- UDP-N-acetyl-alpha-D-muramoyl-L-alanyl-gamma-D-glutamyl-meso-2,6-diaminopimeloyl-D-alanyl-D-alanine [UDP-N-acetylmuramoyl-L-alanyl-γ-D-glutamyl-meso-2,6-diaminopimeloyl-D-alanyl-D-alaninate(4−)]: CHEBI:61386; formula C41H61N9O28P2, charge -4; SMILES CC(=O)N[C@H]1[C@@H](OP(=O)([O-])OP(=O)([O-])OC[C@H]2O[C@@H](n3ccc(=O)[nH]c3=O)[C@H](O)[C@@H]2O)O[C@H](CO)[C@@H](O)[C@@H]1O[C@H](C)C(=O)N[C@@H](C)C(=O)N[C@H](CCC(=O)N[C@@H](CCC[C@@H]([NH3+])C(=O)[O-])C(=O)N[C@H](C)C(=O)N[C@H](C)C(=O)[O-])C(=O)[O-]
- H2O [water]: CHEBI:15377; formula H2O, charge 0; SMILES O
Right side:
- UDP-N-acetyl-alpha-D-muramoyl-L-alanyl-gamma-D-glutamyl-meso-2,6-diaminoheptanedioyl-D-alanine [UDP-N-acetyl-α-D-muramoyl-L-alanyl-D-glutamyl-meso-2,6-diaminoheptanedioate-D-alanine(4−)]: CHEBI:64420; formula C38H56N8O27P2, charge -4; SMILES CC(=O)N[C@H]1[C@@H](OP(=O)([O-])OP(=O)([O-])OC[C@H]2O[C@@H](n3ccc(=O)[nH]c3=O)[C@H](O)[C@@H]2O)O[C@H](CO)[C@@H](O)[C@@H]1O[C@H](C)C(=O)N[C@@H](C)C(=O)N[C@H](CCC(=O)N[C@@H](CCC[C@@H]([NH3+])C(=O)[O-])C(=O)N[C@H](C)C(=O)[O-])C(=O)[O-]
- D-alanine [D-alanine zwitterion]: CHEBI:57416; formula C3H7NO2, charge 0; SMILES C[C@@H]([NH3+])C(=O)[O-]
Reaction SMILES (left to right): CC(=O)N[C@H]1[C@@H](OP(=O)([O-])OP(=O)([O-])OC[C@H]2O[C@@H](N3C=CC(=O)NC3=O)[C@H](O)[C@@H]2O)O[C@H](CO)[C@@H](O)[C@@H]1O[C@H](C)C(=O)N[C@@H](C)C(=O)N[C@H](CCC(=O)N[C@@H](CCC[C@@H]([NH3+])C(=O)[O-])C(=O)N[C@H](C)C(=O)N[C@H](C)C(=O)[O-])C(=O)[O-].[H]O[H]>>CC(=O)N[C@H]1[C@@H](OP(=O)([O-])OP(=O)([O-])OC[C@H]2O[C@@H](N3C=CC(=O)NC3=O)[C@H](O)[C@@H]2O)O[C@H](CO)[C@@H](O)[C@@H]1O[C@H](C)C(=O)N[C@@H](C)C(=O)N[C@H](CCC(=O)N[C@@H](CCC[C@@H]([NH3+])C(=O)[O-])C(=O)N[C@H](C)C(=O)[O-])C(=O)[O-].C[C@@H]([NH3+])C(=O)[O-]
Status: approved, chemically balanced.

Literature: PMID:4871206

Enzyme classification: EC 3.4.17.8, muramoylpentapeptide carboxypeptidase
Cross-references: EcoCyc 3.4.17.8-RXN; MetaCyc 3.4.17.8-RXN; KEGG R08850
Rhea entry RHEA:82555.
